Several major mechanisms that have been implicated in vascular aging
Contributions of Aging to Cerebral Small Vessel Disease. T. Michael De Silva, et al. Annu Rev Physiol. ;82:275-295. PMC7223478, F4

Several major mechanisms that have been implicated in vascular aging. The renin-angiotensin-aldosterone system (RAAS) produces angiotensin II (Ang II) from angiotensinogen (AGT) via enzymatic actions of renin and angiotensin-converting enzyme (ACE). In addition to activating the Ang II type 1 receptor (AT1R), Ang II can stimulate production of aldosterone (Aldo), which acts via the mineralocorticoid receptor (MR). Both Aldo and Ang II promote oxidative stress by activating a Nox2 containing NADPH oxidase which produces superoxide anion. Superoxide reacts readily with NO to form peroxynitrite (ONOO−), with inhibitory effects on mitochondrial SOD (SOD2) and prostaglandin I2 synthase (PGIS) due to effects on tyrosine residues. Superoxide can also be converted to H2O2 by SOD, and H2O2 can be converted to hydroxyl radical (OH·) in the presence of Fe2+. Via the AT1R, Ang II can activate NF-κB promoting inflammatory signaling, stimulate mitochondria to produce superoxide, or increase activity of Rho kinase (ROCK) via effects on RhoGEF. In addition to increasing vascular tone directly (not shown), ROCK inhibits production of NO by eNOS. ROCK is also activated by the endothelin-1 (ET1) pathway, where prepro-ET1 is produced from the ET1 gene (EDH1) and formed by endothelin-converting enzyme (ECE) from big-ET1. ET1 can then activate ET1 receptors (ETAR or ETBR, the latter of which can activate RhoGEF in vascular muscle). Activity of eNOS can be inhibited by ADMA (asymmetric dimethylarginine) or ADMA can be degraded by dimethylarginine dimethylaminohydrolase (DDAH). For clarity, the boxes on the right summarize related pleiotropic effects of three key molecules in this context: NO, PPARγ, and Ang II.

Automatic matches of the figure's words to Homo sapiens gene names (unchecked): AGT, EDN1, ACE, RHOA, RHO, SEMA3G, GC
Automatic matches of the figure's words to Mus musculus gene names (unchecked): Agt, Edn1, Ace, Rhoa, Rho, Sema3g, Gc, oh, Sod2
